Murein Biosynthesis in Escherichia coli UMNK88
Subsystem of iUMNK88_1353, a genome-scale metabolic model of Escherichia coli UMNK88. It holds 15 reactions and 10 genes.

- 2 Undecaprenyl-diphospho-N-acetylmuramoyl-(N-acetylglucosamine)-L-ala-D-glu-meso-2,6-diaminopimeloyl-D-ala-D-ala [cytosol] => 2 H+ [cytosol] + Two linked disacharide pentapeptide murein units (uncrosslinked, middle of chain) [periplasm] + 2 Undecaprenyl diphosphate [cytosol]. Murein polymerizing transglycosylase, encoded by (UMNK88_4162 and mviN [UMNK88_1336]) or (mrcB [UMNK88_153] and mviN [UMNK88_1336]) or (mviN [UMNK88_1336] and pbpC [UMNK88_3169]). MetaNetX MNXR143249.
- Two linked disacharide pentapeptide murein units (uncrosslinked, middle of chain) => D-Alanine + Two disacharide linked murein units, pentapeptide crosslinked tetrapeptide (A2pm->D-ala) (middle of chain) in the periplasm. Murein crosslinking transpeptidase 1A:(A2pm->D-ala) (periplasm), encoded by UMNK88_84 or mrdA [UMNK88_671] or mrcB [UMNK88_153] or UMNK88_4162. MetaNetX MNXR101426.
- H2O + Two disacharide linked murein units, pentapeptide crosslinked tetrapeptide (A2pm->D-ala) (middle of chain) => D-Alanine + Two disacharide linked murein units, tetrapeptide corsslinked tetrapeptide (A2pm->D-ala) (middle of chain) in the periplasm. Murein D,D-carboxypeptidase (murein5px4p) (periplasm) (EC 3.4.16.4), encoded by dacC [UMNK88_667] or dacB [UMNK88_3943] or UMNK88_880 or UMNK88_2557. MetaNetX MNXR143206.
- H2O + Two disacharide linked murein units, pentapeptide crosslinked tetrapeptide (A2pm->D-ala) (middle of chain) => D-Alanyl-D-alanine + Two disacharide linked murein units, tripeptide crosslinked tetrapeptide (A2pm->D-ala) (middle of chain) in the periplasm. Murein L,D-carboxypeptidase (murein5px4p) (periplasm) (EC 3.4.17.13), no gene assigned. MetaNetX MNXR143237.
- Two linked disacharide pentapeptide murein units (uncrosslinked, middle of chain) => D-Alanyl-D-alanine + Two disacharide linked murein units, pentapeptide corsslinked tripeptide (A2pm->A2pm) (middle of chain) in the periplasm. Murein crosslinking transpeptidase 1B:(A2pm->A2pm) (periplasm), encoded by mrcB [UMNK88_153] or UMNK88_4162. MetaNetX MNXR143204.
- H2O + Two disacharide linked murein units, pentapeptide corsslinked tripeptide (A2pm->A2pm) (middle of chain) => D-Alanyl-D-alanine + Two disacharide linked murein units, tripeptide crosslinked tripeptide (A2pm->A2pm) (middle of chain) in the periplasm. Murein L,D-carboxypeptidase (murein5px3p) (periplasm) (EC 3.4.17.13), no gene assigned. MetaNetX MNXR143241.
- H2O + Two linked disacharide pentapeptide murein units (uncrosslinked, middle of chain) => D-Alanine + Two linked disacharide pentapeptide and tetrapeptide murein units (uncrosslinked, middle of chain) in the periplasm. Murein D,D-carboxypeptidase (murein5p5p) (periplasm) (EC 3.4.16.4), encoded by dacC [UMNK88_667] or dacB [UMNK88_3943] or UMNK88_880 or UMNK88_2557. MetaNetX MNXR101431.
- H2O + Two linked disacharide pentapeptide and tetrapeptide murein units (uncrosslinked, middle of chain) => D-Alanine + Two linked disacharide tetrapeptide murein units (uncrosslinked, middle of chain) in the periplasm. Murein D,D-carboxypeptidase (murein5p4p) (periplasm) (EC 3.4.16.4), encoded by dacC [UMNK88_667] or dacB [UMNK88_3943] or UMNK88_880 or UMNK88_2557. MetaNetX MNXR143208.
- H2O + Two linked disacharide tetrapeptide murein units (uncrosslinked, middle of chain) => D-Alanine + Two linked disacharide tetrapeptide and tripeptide murein units (uncrosslinked, middle of chain) in the periplasm. Murein L,D-carboxypeptidase (murein4p4p) (periplasm) (EC 3.4.17.13), no gene assigned. MetaNetX MNXR143238.
- H2O + Two linked disacharide tetrapeptide and tripeptide murein units (uncrosslinked, middle of chain) => D-Alanine + Two linked disacharide tripeptide murein units (uncrosslinked, middle of chain) in the periplasm. Murein L,D-carboxypeptidase (murein4p3p) (periplasm) (EC 3.4.17.13), no gene assigned. MetaNetX MNXR143240.
- Two linked disacharide pentapeptide murein units (uncrosslinked, middle of chain) [periplasm] + Undecaprenyl-diphospho-N-acetylmuramoyl-(N-acetylglucosamine)-L-ala-D-glu-meso-2,6-diaminopimeloyl-D-ala-D-ala [cytosol] => H+ [cytosol] + Three linked disacharide pentapeptide murein units (uncrosslinked, middle of chain) [periplasm] + Undecaprenyl diphosphate [cytosol]. Murein polymerizing transglycosylase 2 (three linked units), encoded by (UMNK88_4162 and mviN [UMNK88_1336]) or (mrcB [UMNK88_153] and mviN [UMNK88_1336]) or (mviN [UMNK88_1336] and pbpC [UMNK88_3169]). MetaNetX MNXR143250.
- Three linked disacharide pentapeptide murein units (uncrosslinked, middle of chain) => 2 D-Alanine + Three disacharide linked murein units (pentapeptide crosslinked tetrapeptide (A2pm->D-ala) tetrapeptide corsslinked tetrapeptide (A2pm->D-ala)) (middle of chain) in the periplasm. Murein crosslinking transpeptidase 1A:(A2pm->D-ala) (periplasm), encoded by UMNK88_84 or mrdA [UMNK88_671] or UMNK88_4162 or mrcB [UMNK88_153]. MetaNetX MNXR143205.
- H2O + Three disacharide linked murein units (pentapeptide crosslinked tetrapeptide (A2pm->D-ala) tetrapeptide corsslinked tetrapeptide (A2pm->D-ala)) (middle of chain) => D-Alanine + Three disacharide linked murein units (tetrapeptide crosslinked tetrapeptide (A2pm->D-ala) & tetrapeptide corsslinked tetrapeptide (A2pm->D-ala)) (middle of chain) in the periplasm. Murein D,D-carboxypeptidase (murein5px4px4p) (periplasm) (EC 3.4.16.4), encoded by dacC [UMNK88_667] or dacB [UMNK88_3943] or UMNK88_880 or UMNK88_2557. MetaNetX MNXR143207.
- H2O + Two linked disacharide pentapeptide murein units (uncrosslinked, middle of chain) => D-Alanyl-D-alanine + Two linked disacharide pentapeptide and tripeptide murein units (uncrosslinked, middle of chain) in the periplasm. Murein L,D-carboxypeptidase (murein5p5p) (periplasm) (EC 3.4.17.13), no gene assigned. MetaNetX MNXR143239.
- H2O + Two linked disacharide pentapeptide and tripeptide murein units (uncrosslinked, middle of chain) => D-Alanine + Two linked disacharide tetrapeptide and tripeptide murein units (uncrosslinked, middle of chain) in the periplasm. Murein D,D-carboxypeptidase (murein5p3p) (periplasm) (EC 3.4.16.4), encoded by dacC [UMNK88_667] or dacB [UMNK88_3943] or UMNK88_880 or UMNK88_2557. MetaNetX MNXR143209.

Genes: UMNK88_84, mrdA, mrcB, UMNK88_4162, dacC, dacB, UMNK88_880, UMNK88_2557, mviN, pbpC